MNXR174692: monosaccharide-transporting ATPase

Reaction: alpha-D-fructose [side 1] + H(+) [side 1] + ADP [side 1] + phosphate [side 1] = alpha-D-fructose [side 2] + ATP [side 1] + H2O [side 1]
Mass and charge balanced. Transport between compartments.
Compounds:
- alpha-D-fructose (MNXM1105811; chebi:37720), C6H12O6, charge 0, SMILES OC[C@H]1O[C@@](O)(CO)[C@@H](O)[C@@H]1O
- H(+) (MNXM1; mnx:PROTON), H, charge 1, SMILES [H+]
- ADP (MNXM40333; chebi:456216), C10H12N5O10P2, charge -3, SMILES NC1=NC=NC2=C1N=CN2[C@@H]1O[C@H](COP(=O)([O-])OP(=O)([O-])[O-])[C@@H](O)[C@H]1O
- phosphate (MNXM9; chebi:43474), HO4P, charge -2, SMILES [H]OP(=O)([O-])[O-]
- ATP (MNXM3; chebi:30616), C10H12N5O13P3, charge -4, SMILES NC1=NC=NC2=C1N=CN2[C@@H]1O[C@H](COP(=O)([O-])OP(=O)([O-])OP(=O)([O-])[O-])[C@@H](O)[C@H]1O
- H2O (WATER; mnx:WATER), H2O, charge 0, SMILES [H]O[H]
EC numbers: 3.6.3.17 (Transferred entry: 7.5.2.8)

The same reaction in each source database:
- ModelSEED rxn18370 (monosaccharide-transporting ATPase; 3.6.3.17-RXN.ce.metaexp.CPD-10723_CPD-10723; ATP phosphohydrolase (monosaccharide-importing)): H2O [inside] + ATP [inside] + alpha-D-fructofuranose [outside] = ADP [inside] + Phosphate [inside] + H+ [inside] + alpha-D-fructofuranose [inside]
